Regulon: KdgR regulon
Organism: Klebsiella pneumoniae subsp. pneumoniae MGH 78578
Source: RegPrecise 3
Regulator type: Transcription factor
Regulation mode: repressor (activator)
Size: 22 genes in 18 operons
Method: comparative genomics reconstruction; positions are relative to the first gene's start codon
Biological process: Pectin and polygalacturonate utlization
Effector: 2-keto-3-deoxygluconate
Regulator family: IclR
Regulator locus tag: KPN_02343
Regulog: KdgR - Enterobacteriales

Regulated operons:
- kdgK. Site: TAATGGAACGATGTTTTAATA at -87 (score 5.3). Genes: kdgK (KPN_03876): 2-dehydro-3-deoxygluconate kinase (EC 2.7.1.45).
- yeeO. Site: ATTTGAAATGTTGTTTCAACA at -40 (score 5.1). Genes: yeeO (KPN_02447): predicted multidrug efflux system, MATE family.
- ppsA. Site: AATTGAAACGCTATTTTTGTT at -254 (score 5.1). Genes: ppsA (KPN_02160): Phosphoenolpyruvate synthase (EC 2.7.9.2).
- ppsR. Site: AACAAAAATAGCGTTTCAATT at -97 (score 5.1). Genes: ppsR (KPN_02161): PEP synthetase regulatory protein.
- togT. Site: TATAAAAACAGTGTTTCAAAA at -46 (score 5.2). Genes: togT (KPN_02398): Oligogalacturonide transporter.
- rhiT-rhiN. Site: AAGAGAAATGCTGTTTTATAA at -200 (score 4.9). Genes: rhiT (KPN_02390): Rhamnogalacturonide transporter; rhiN (KPN_02389): Rhamnogalacturonyl hydrolase (EC 3.2.1.172).
- kdgF. Site: AAATGAAACAATGTTTCACTT at -39 (score 5.8). Genes: kdgF (KPN_03255): Pectin degradation protein KdgF.
- ogl. Sites: ATTTAAAACGATGTTTCATTT at -299 (score 5.8); TAATGAAACAATGTTTTGATA at -103 (score 5.6). Genes: ogl (KPN_03266): Oligogalacturonate lyase (EC 4.2.2.6).
- togM-togN-togA-togB. Sites: TTTTGAAACATCGTTTCGACT at -288 (score 5); AATTAAAACGGTGTTTTATAA at -211 (score 5.6). Genes: togM (KPN_03256): oligogalacturonide ABC transporter, inner membrane permease; togN (KPN_03257): oligogalacturonide ABC transporter, inner membrane permease; togA (KPN_03258): oligogalacturonide ABC transporter, ATP-binding component; togB (KPN_03259): oligogalacturonide ABC transporter, solute-binding periplasmic protein.
- yjgK. Site: AAATGAAATGCTGTTTTATAT at -33 (score 5.8). Genes: yjgK (KPN_04658): cytoplasmic protein involved in polygalacturonate utilization.
- yjcB. Site: AACAGAAATGGCGTTTCATCA at -113 (score 4.9). Genes: yjcB (KPN_04460): putative inner membrane protein.
- kdgM. Sites: AAATAAAATGATGTTTCATAA at -58 (score 5.8); AAACGAAATGTCATTTTATTT at -37 (score 5.6). Genes: kdgM (KPN_03267): Oligogalacturonate-specific porin protein KdgM.
- kduD2. Site: AATCAAAACATTGTTTCATTT at -104 (score 5.8). Genes: kduD2 (KPN_01240): 2-deoxy-D-gluconate 3-dehydrogenase (EC 1.1.1.125).
- pykF. Site: ATTTGAAACGAGGTTTTTATT at -285 (score 5). Genes: pykF (KPN_02133): Pyruvate kinase (EC 2.7.1.40).
- kdgR. Site: AAATGAAACGGTTTTTTGAAT at -161 (score 5). Genes: kdgR (KPN_02343): 2-keto-3-deoxy-D-gluconate repressor, IclR family.
- kduD. Sites: AAATGAAACATCGTTTTAAAT at -207 (score 5.8); AAACGGAACTCTGTTTTATTT at -139 (score 5.2). Genes: kduD (KPN_03265): 2-deoxy-D-gluconate 3-dehydrogenase (EC 1.1.1.125).
- setC. Site: TTTTGAAACGCCTTTTTAATT at -102 (score 5). Genes: setC (KPN_02601): lactose/glucose efflux system.
- eda. Site: TATTGGACCGCCGTTTCAAAA at -361 (score 4.5). Genes: eda (KPN_02365): 2-dehydro-3-deoxyphosphogluconate aldolase (EC 4.1.2.14).
